Pathway: Cholesterol metabolism
KEGG reference pathway map04979
Class: Organismal Systems > Digestive system

Cholesterol is an essential component of mammalian cell membranes as well as a precursor of bile acids, vitamin D and steroid hormones. Cholesterol homeostasis in humans is regulated by well-balanced mechanisms of intestinal uptake, endogenous synthesis, transport in lipoprotein particles, and biliary excretion. Its abnormal metabolism can lead to increased risk for various endocrine disorders and cardiovascular diseases.

Interactions and regulation:
  Key: -> activation, -| inhibition, => induced expression, =| repressed expression, --- binding, -+- dissociation, ..> indirect effect, -/- lost interaction, ... state change.
  APOC2 -> LPL
  ABCA1 --- APOA1
  APOA1 -> LCAT
  APOC1 -> LCAT
  APOH -> LPL
  ANGPTL8 -> ANGPTL3/ANGPTL4
  ANGPTL3/ANGPTL4 -| LPL
  APOA1 --- ABCA1
  APOC1 -| CETP
  APOB --- SORT1; LDLR
  PCSK9 -| LDLR (binding/association)
  LDLRAP1 --- LDLR
  APOE --- LRP1/LRP2
  LRPAP1 -| LRP1/LRP2
  MYLIP ubiquitinates LDLR
  STARD3 --- VAPA/VAPB
  NPC1 --- OSBPL5
  STARD3 --- VDAC1/VDAC2/VDAC3
  VDAC1/VDAC2/VDAC3 --- TSPO
  TSPO --- VDAC1/VDAC2/VDAC3
  VDAC1/VDAC2/VDAC3 --- STAR
  CIDEB --- APOB
  SORT1 --- APOB

Orthologs on the map:
  cholestanetriol 26-monooxygenase (CYP27A1, K00488) [EC 1.14.15.15]: human CYP27A1
  cholesterol 7alpha-monooxygenase (CYP7A1, K00489) [EC 1.14.14.23]: human CYP7A1
  sterol O-acyltransferase (SOAT, K00637) [EC 2.3.1.26]: human SOAT1, SOAT2; budding yeast ARE1, ARE2
  lecithin-cholesterol acyltransferase (LCAT, K00650) [EC 2.3.1.43]: human LCAT
  lysosomal acid lipase/cholesteryl ester hydrolase (LIPA, K01052) [EC 3.1.1.13]: human LIPA; budding yeast TGL1
  lipoprotein lipase (LPL, K01059) [EC 3.1.1.34]: human LPL
  apolipoprotein E (APOE, K04524): human APOE
  low-density lipoprotein receptor-related protein 1 (alpha-2-macroglobulin receptor) (LRP1, CD91, K04550): human LRP1
  ATP-binding cassette, subfamily A (ABC1), member 1 (ABCA1, K05641): human ABCA1
  ATP-binding cassette, subfamily B (MDR/TAP), member 11 (ABCB11, K05664): human ABCB11
  ATP-binding cassette, subfamily G (WHITE), member 5 (sterolin 1) (ABCG5, K05683): human ABCG5
  ATP-binding cassette, subfamily G (WHITE), member 8 (sterolin 2) (ABCG8, K05684): human ABCG8
  translocator protein (TSPO, BZRP, K05770): human TSPO
  voltage-dependent anion channel protein 1 (VDAC1, K05862): human VDAC1
  vesicle-associated membrane protein-associated protein A (VAPA, K06096): human VAPA
  low density lipoprotein-related protein 2 (LRP2, K06233): human LRP2
  CD36 antigen (CD36, K06259): human CD36
  apolipoprotein A-I (APOA1, K08757): human APOA1
  apolipoprotein A-II (APOA2, K08758): human APOA2
  apolipoprotein C-III (APOC3, K08759): human APOC3
  apolipoprotein A-IV (APOA4, K08760): human APOA4
  phospholipid transfer protein (PLTP, K08761): human PLTP
  angiopoietin-like 4 (ANGPTL4, PGAR, K08767): human ANGPTL4
  apolipoprotein(a) (LPA, K09644) [EC 3.4.21.-]: human LPA
  E3 ubiquitin-protein ligase MYLIP (MYLIP, MIR, K10637) [EC 2.3.2.27]: human MYLIP
  vesicle-associated membrane protein-associated protein B (VAPB, ALS8, K10707): human VAPB
  Niemann-Pick C1 protein (NPC1, K12385): human NPC1; budding yeast NCR1
  sortilin (SORT1, K12388): human SORT1
  low-density lipoprotein receptor (LDLR, K12473): human LDLR
  low density lipoprotein receptor adapter protein 1 (LDLRAP1, ARH, K12474): human LDLRAP1
  proprotein convertase subtilisin/kexin type 9 (PCSK9, K13050) [EC 3.4.21.-]: human PCSK9
  Niemann-Pick C2 protein (NPC2, K13443): human NPC2
  scavenger receptor class B, member 1 (SCARB1, K13885): human SCARB1
  neutral cholesterol ester hydrolase 1 (NCEH1, AADACL1, K14349) [EC 3.1.1.-]: human NCEH1
  apolipoprotein B (APOB, K14462): human APOB
  voltage-dependent anion channel protein 2 (VDAC2, K15040): human VDAC2; budding yeast POR2, POR1
  voltage-dependent anion channel protein 3 (VDAC3, K15041): human VDAC3
  cholesteryl ester transfer protein (CETP, K16835): human CETP
  steroidogenic acute regulatory protein, mitochondrial (STAR, K16931): human STAR
  beta-2-glycoprotein 1 (APOH, B2G1, K17305): human APOH
  oxysterol-binding protein-related protein 5 (OSBPL5, ORP5, K20464): human OSBPL5
  hepatic triacylglycerol lipase (LIPC, K22283) [EC 3.1.1.3]: human LIPC
  endothelial lipase (LIPG, K22284) [EC 3.1.1.3]: human LIPG
  apolipoprotein C-I (APOC1, K22286): human APOC1
  apolipoprotein C-II (APOC2, K22287): human APOC2
  angiopoietin-like 3 (ANGPTL3, K22288): human ANGPTL3
  angiopoietin-like 8 (ANGPTL8, RIFL, K22289): human ANGPTL8
  alpha-2-macroglobulin receptor-associated protein (LRPAP1, K22290): human LRPAP1
  StAR-related lipid transfer protein 3 (STARD3, K22291): human STARD3
  cell death activator CIDE-B (CIDEB, K25914): human CIDEB
  STARD3 N-terminal like protein (STARD3NL, MENTHO, K28800): human STARD3NL

Compounds:
  Fatty acid (C00162)
  Cholesterol (C00187)
  Triacylglycerol (C00422)
  Phospholipid (C00865)
  Glycocholate (C01921)
  Cholesterol ester (C02530)
  Taurocholate (C05122)
  Taurochenodeoxycholate (C05465)
  Glycochenodeoxycholate (C05466)
  Cholest-5-ene-3beta,26-diol (C15610)

Network elements (human):
  Vesicular uptake of lipoproteins (N00332)
  PCSK9-mediated LDLR degradation (N00336)

Related pathways:
  Steroid biosynthesis (map00100)
  Primary bile acid biosynthesis (map00120)
  Terpenoid backbone biosynthesis (map00900)
  Fat digestion and absorption (map04975)
  Bile secretion (map04976)

Cross-references:
  GO: 0008203

References:
  Paththinige CS et al. Genetic determinants of inherited susceptibility to hypercholesterolemia - a comprehensive literature review. Lipids Health Dis 16:103 (2017) doi:10.1186/s12944-017-0488-4
  Oldoni F et al. Mendelian disorders of high-density lipoprotein metabolism. Circ Res 114:124-42 (2014) doi:10.1161/CIRCRESAHA.113.300634
  Lusis AJ et al. Genetic basis of atherosclerosis: part I: new genes and pathways. Circulation 110:1868-73 (2004) doi:10.1161/01.CIR.0000143041.58692.CC
  Wasan KM et al. Impact of lipoproteins on the biological activity and disposition of hydrophobic drugs: implications for drug discovery. Nat Rev Drug Discov 7:84-99 (2008) doi:10.1038/nrd2353
  Ikonen E. Cellular cholesterol trafficking and compartmentalization. Nat Rev Mol Cell Biol 9:125-38 (2008) doi:10.1038/nrm2336
  Vaziri ND. HDL abnormalities in nephrotic syndrome and chronic kidney disease. Nat Rev Nephrol 12:37-47 (2016) doi:10.1038/nrneph.2015.180
  Kingwell BA et al. HDL-targeted therapies: progress, failures and future. Nat Rev Drug Discov 13:445-64 (2014) doi:10.1038/nrd4279
  Do RQ et al. Evolving targets for lipid-modifying therapy. EMBO Mol Med 6:1215-30 (2014) doi:10.15252/emmm.201404000
  Feingold KR and Grunfeld C. Introduction to Lipids and Lipoproteins Endotext (2000)
  Sacks FM. The crucial roles of apolipoproteins E and C-III in apoB lipoprotein metabolism in normolipidemia and hypertriglyceridemia. Curr Opin Lipidol 26:56-63 (2015) doi:10.1097/MOL.0000000000000146
  Yasuda T et al. Update on the role of endothelial lipase in high-density lipoprotein metabolism, reverse cholesterol transport, and atherosclerosis. Circ J 74:2263-70 (2010) doi:10.1253/circj.CJ-10-0934
  Wang S and Smith JD. ABCA1 and nascent HDL biogenesis. Biofactors 40:547-54 (2014) doi:10.1002/biof.1187
  Hassan M. ANGPLT3: A novel modulator of lipid metabolism. Glob Cardiol Sci Pract 2017:e201706 (2017) doi:10.21542/gcsp.2017.6
  Dijk W and Kersten S. Regulation of lipoprotein lipase by Angptl4. Trends Endocrinol Metab 25:146-55 (2014) doi:10.1016/j.tem.2013.12.005
  Huuskonen J et al. The impact of phospholipid transfer protein (PLTP) on HDL metabolism. Atherosclerosis 155:269-81 (2001) doi:10.1016/S0021-9150(01)00447-6
  Shinkai H. Cholesteryl ester transfer-protein modulator and inhibitors and their potential for the treatment of cardiovascular diseases. Vasc Health Risk Manag 8:323-31 (2012) doi:10.2147/VHRM.S25238
  Norata GD et al. Apolipoprotein C-III: From Pathophysiology to Pharmacology. Trends Pharmacol Sci 36:675-87 (2015) doi:10.1016/j.tips.2015.07.001
  Zhong LY et al. Sortilin: A novel regulator in lipid metabolism and atherogenesis. Clin Chim Acta 460:11-7 (2016) doi:10.1016/j.cca.2016.06.013
  Sorrentino V and Zelcer N. Post-transcriptional regulation of lipoprotein receptors by the E3-ubiquitin ligase inducible degrader of the low-density lipoprotein receptor. Curr Opin Lipidol 23:213-9 (2012) doi:10.1097/MOL.0b013e3283532947
  Jiang W and Song BL. Ubiquitin ligases in cholesterol metabolism. Diabetes Metab J 38:171-80 (2014) doi:10.4093/dmj.2014.38.3.171
  Lambert G et al. The PCSK9 decade. J Lipid Res 53:2515-24 (2012) doi:10.1194/jlr.R026658
  Graham A and Allen AM. Mitochondrial function and regulation of macrophage sterol metabolism and inflammatory responses. World J Cardiol 7:277-86 (2015) doi:10.4330/wjc.v7.i5.277
  Elustondo P et al. Mitochondrial cholesterol import. Biochim Biophys Acta 1862:90-101 (2017) doi:10.1016/j.bbalip.2016.08.012
  Raiborg C et al. ER-endosome contact sites: molecular compositions and functions. EMBO J 34:1848-58 (2015) doi:10.15252/embj.201591481
  van der Kant R and Neefjes J. Small regulators, major consequences - Ca(2)(+) and cholesterol at the endosome-ER interface. J Cell Sci 127:929-38 (2014) doi:10.1242/jcs.137539
  Kjolby M et al. Sort1, encoded by the cardiovascular risk locus 1p13.3, is a regulator of hepatic lipoprotein export. Cell Metab 12:213-23 (2010) doi:10.1016/j.cmet.2010.08.006
  PubMed ids linked to this entry: 11254896, 15451808, 18079757, 18216769, 20816088, 20962428, 22510808, 22661899, 22811413, 24385507, 24397894, 24554437, 24854407, 25003069, 25172365, 25359426, 25551803, 26015858, 26041457, 26247089, 26435212, 26568191, 27312323, 27565112, 28577571, 28971105
